hsa-miR-132
Organism: Homo sapiens
Identifier: MIMAT0000426

Regulation collected from pathway and interaction resources:
1. CREB1 (Cyclic AMP-responsive element-binding protein 1) induces transcription of hsa-miR-132 [GEREDB, TransmiR; PMID 19557767, 19850129, 17994015, 21059906, 21868695, 21892154, 22916239, 25617893, 27294355, 27634380]
2. AHR (Aryl hydrocarbon receptor) induces transcription of hsa-miR-132 [TransmiR; PMID 25617893, 26377202]
3. REST (RE1-silencing transcription factor) represses transcription of hsa-miR-132 [ENCODE, TransmiR; PMID 24728992, 25132384]
4. EGR1 (Early growth response protein 1) regulates transcription of hsa-miR-132 [ENCODE, TransmiR; PMID 20811575]
5. GNRH1 (Progonadoliberin-1) induces transcription of hsa-miR-132 [TransmiR; PMID 21372146]
6. HLF (Transcription factor HLF) induces transcription of hsa-miR-132 [TransmiR; PMID 27522003]
7. KLF8 (Krueppel-like factor 8) represses transcription of hsa-miR-132 [TransmiR; PMID 27294355]
8. RELA (Transcription factor p65) induces transcription of hsa-miR-132 [TransmiR; PMID 25601191]
9. SP1 (Transcription factor Sp1) induces transcription of hsa-miR-132 [TransmiR; PMID 21665894]
10. USF1 (Upstream stimulatory factor 1) induces transcription of hsa-miR-132 [TransmiR; PMID 24661879]